SynGO synapse annotation of Chrnb2
GO-CAM causal activity model. Organism: Rattus norvegicus.
Rationale: Detection of nAchRs subunits in sub synaptic fractions of rodent striatal synaptosomes with Western Blot 22/11/2017 Pim - The authors mention enrichment of AZ, but I allow annotation to the less specific term presynaptic membrane to reflect the dirty nature of the preparation. - Based on the known transmembrane topology of the protein, the "integral component of ... membrane" term was chosen.. Experimental description: The animals used in this work were male Wistar rats (10-14 weeks old) and male C57BL/6 mice (10-12 weeks old) obtained from Charles River (Barcelona, Spain).

Annotated activities:
1. activity of Chrnb2 [cell fractionation, immunodetection assay, qualitative western immunoblotting: PMID 24607281]
   occurs in: presynaptic membrane (part of striatum) [PMID 24607281]

Gene products: Chrnb2